A compound

[Properties]
* Formula: C12H6O3
* Exact mass: 198.0317
* Mol weight: 198.17

[Classification]
* Pesticides > Obsolete pesticides > Herbicides > Others

Name of this compound: Naphthalic anhydride
KEGG compound C19125
Also called: 1,8-Naphthalic anhydride

[Cross-references]
* CAS: 81-84-5
* PubChem: 124489797
